Organism: Mus musculus
Source: PhosphoSitePlus regulatory sites

Modified sites with a known effect (4):
- S6 phosphorylation: __MSQAYsSSQRVSS | process: transcription, altered; cell growth, altered | note: important for cardiomyogenesis | PMID 17381546
- S7 phosphorylation: _MSQAYSsSQRVSSY | process: transcription, altered; cell growth, altered | note: important for cardiomyogenesis | PMID 17381546
- S8 phosphorylation: MSQAYSSsQRVSSYR | process: transcription, altered; cell growth, altered | note: important for cardiomyogenesis | PMID 17381546
- S32 phosphorylation: SLGSPLSsPVFPRAG | domain Filament_head | process: cell cycle regulation | PMID 27565725

Protein: Des (desmin)
Protein type: Cytoskeletal; Motility/polarity/chemotaxis
UniProt: P31001
